β-cubebene biosynthesis

Organisms with evidence: Magnolia, Magnolia grandiflora
Source: PlantCyc 17.0

Steps:
1. (2E,6E)-farnesyl pyrophosphate => (-)-β-cubebene + pyrophosphate (EC 4.2.3.128; RXN-8604)
   enzyme: (-)-β-cubebene synthase [Abies grandis], encoded by f-γhum (AG5); evidence: PMID 9442047. Note: γ-Humulene synthase is primarily involved in the biosynthesis of sesquiterpenes in Abies grandis (Grand Fir) but has been shown to produce a range of monoterpenes when incubated in the presence of geranyl diphosphate. Sesquiterpenes detected (in decreasing amounts): γ-humulene (28.6%), sibirene (15.1%), longifolene (11.8%), β-himachalene (7.2%), γ-himachalene (5.8%), α-himachalene (4.8%), (S)-β-bisabolene (3.9%), α-longipinene (3.4%), (+)-sativene (3.1%), α-ylangene (2.7%), β-gurjunene (2.0%), (E) γ-bisabolene (1.9%), β-longipinene (1.5%), (E)-β-farnesene (1.3%). A large number of sesquiterpenes produced in small amounts were also detected: α-cubebene (0.9%), (+)-δ-amorphene (0.5%), (-)-α-amorphene (0.5%), β-ylangene (0.3%), longicyclene (0.2%), α-cubebene (0.1%), (-)-β-cubebene (0.1%), α-copaene (0.1%), (Z,E)-germacrene B (0.1%), and cyclosativene (<0.1%). Twenty-six additional sesquiterpenes in amounts below 1% were detected. Monoterpenes detected (in decreasing amounts): (4S)-limonene (65%), terpinolene (21%), β-myrcene (9%), (E)-β-ocimene (5%) and several other detected in minor amounts (less than 1%).
   enzyme: β-cubebene synthase [Magnolia grandiflora], encoded by Mg25; evidence: PMID 18467455. Note: A cDNA clone was isolated from young leaves of Magnolia grandiflora. The gene product from the clone was characterized in vitro and named Mg25. It was shown be a terpene synthase and it catalyzed the conversion of (2E,6E)-farnesyl pyrophosphate into (-)-β-cubebene.

Genes (2): f-γhum, Mg25

Identifier: PWY-6290
Pathway class: Sesquiterpenoid Biosynthesis
Linked pathways: (2E,6E)-farnesyl pyrophosphate -> trans, trans-farnesyl pyrophosphate biosynthesis
Expected taxonomic range: Viridiplantae
References: PMID 18467455

Summary:
Cubebenes are sesquiterpenes which have been isolated from a large number of flowering plants and they are commercially important as flavor ingredients in cosmetics and food products. During the history of the isolation and chemical synthesis of cubebenes there has been a confusing nomenclature, until it was finally resolved to be the same compound, namely Ylangene, copaene and cubebenes were classified as cubebenes. The terpene synthase catalyzing betacubebene has been isolated from Magnolia, shown in the above pathway. Magnolia is an ancient evergreen tree and is cultivated for horticultural purposes as well as for the large number of natural products it produces [PMID 18467455]. Studies have also shown that the structural diversity of terpenes in Magnolia may be due to the diversity of terpene synthase (TPS) genes, which in turn diverged either due to loss of introns from an ancestor TPS gene or by gain of introns of progenate TPS genes [PMID 18467455]
